ADAMTS7
Class: enzyme
Family: M12: Astacin/Adamalysin
Genes: human ADAMTS7; mouse Adamts7; rat Adamts7

Ligands:
- BAY-9835 (inhibitor, inhibition; pIC50 8.2; human; PMID 38348661)